Reaction: keto-D-fructose (MNXM1363863) + D-glucose (MNXM1364061) = D-glucono-1,5-lactone (MNXM1369177) + D-sorbitol (MNXM736685)
Mass and charge balanced.

The same reaction in each source database:
- MetaCyc: keto-D-fructose + D-glucopyranose => D-glucono-1,5-lactone + D-sorbitol

Names: glucose-fructose oxidoreductase
EC numbers: 1.1.99.28 (glucose-fructose oxidoreductase)
Source identifiers: MetaCyc 1.1.99.28-RXN
MetaNetX MNXR197811
